RHEA:54756: pyridinium-3,5-biscarboxylic acid mononucleotide synthase

Enzyme classification: EC 2.5.1.143, pyridinium-3,5-biscarboxylic acid mononucleotide synthase
Equation: deamido-NAD(+) + hydrogencarbonate = pyridinium-3,5-dicarboxylate mononucleotide + AMP + 2 H(+)
Left side:
- deamido-NAD(+) [deamido-NAD(2−)]: CHEBI:58437; formula C21H24N6O15P2, charge -2; SMILES Nc1ncnc2c1ncn2[C@@H]1O[C@H](COP(=O)([O-])OP(=O)([O-])OC[C@H]2O[C@@H]([n+]3cccc(C(=O)[O-])c3)[C@H](O)[C@@H]2O)[C@@H](O)[C@H]1O
- hydrogencarbonate: CHEBI:17544; formula CHO3, charge -1; SMILES O=C([O-])O
Right side:
- pyridinium-3,5-dicarboxylate mononucleotide [pyridinium-3,5-biscarboxylate mononucleotide(3−)]: CHEBI:137353; formula C12H11NO11P, charge -3; SMILES O=C([O-])c1cc(C(=O)[O-])c[n+]([C@@H]2O[C@H](COP(=O)([O-])[O-])[C@@H](O)[C@H]2O)c1
- AMP [adenosine 5'-monophosphate(2−)]: CHEBI:456215; formula C10H12N5O7P, charge -2; SMILES Nc1ncnc2c1ncn2[C@@H]1O[C@H](COP(=O)([O-])[O-])[C@@H](O)[C@H]1O
- 2 x H(+) [hydron]: CHEBI:15378; formula H, charge 1; SMILES [H+]
Reaction SMILES (left to right): NC1=NC=NC2=C1N=CN2[C@@H]1O[C@H](COP(=O)([O-])OP(=O)([O-])OC[C@H]2O[C@@H]([N+]3=CC(C(=O)[O-])=CC=C3)[C@H](O)[C@@H]2O)[C@@H](O)[C@H]1O.O=C([O-])O>>O=C([O-])C1=CC(C(=O)[O-])=C[N+]([C@@H]2O[C@H](COP(=O)([O-])[O-])[C@@H](O)[C@H]2O)=C1.NC1=NC=NC2=C1N=CN2[C@@H]1O[C@H](COP(=O)([O-])[O-])[C@@H](O)[C@H]1O.[H+].[H+]
Status: approved, chemically balanced.
Cross-references: MetaCyc RXN-19042; KEGG R12017

Enzymes curated in Swiss-Prot (1 proteins, 1 organisms):
- Lactiplantibacillus plantarum (strain ATCC BAA-793 / NCIMB 8826 / WCFS1) (Lactobacillus plantarum): larB, Pyridinium-3,5-biscarboxylic acid mononucleotide synthase (F9UST0; experimental; PMID:27114550)

Literature: PMID:27114550
